POU2F2 (POU class 2 homeobox 2)
Signalling relations curated in SPIKE. Organism: Homo sapiens.

Interacts with: TBP (IP) [PMID 16713569]; MNAT1 (IP) [PMID 16189514]; HMGB2 (IP) [PMID 16189514]; XRCC6 (IP) [PMID 16189514]; NR3C1 (IP) [PMID 16189514]